Complex: TRAMP complex variant 4-2
Organism: Saccharomyces cerevisiae S288C
Complex Portal accession: CPX-1679
Also called: Trf4/5–Air1/2–Mtr4 polyadenylation complex; TRAMP complex; TRF4 complex

Recognises and bind to pre-ribosomal RNA and snoRNAs leading to their rapid degradation by the nuclear exosome (CPX-599). Adds a short oligo(A) tail to the RNA which is assumed to make it a better substrate for 3'-end degradation. There is evidence that the various TRAMP complexes (CPX-1678, CPX-1679, CPX-1680) exhibit some substrate specificity with TRAMP4-2 targetting RNAPII transcripts, particularly mRNA 5' ends, close to the transition start site and also the CUT, SUT, and XUT ncRNAs.

Gene Ontology: RNA helicase activity (GO:0003724); 5'-3' RNA polymerase activity (GO:0034062); RNA binding (GO:0003723); TRAMP complex (GO:0031499); RNA fragment catabolic process (GO:0000292)

Components:
HUL4 (Probable E3 ubiquitin-protein ligase HUL4, UniProt P40985)
MTR4 (ATP-dependent RNA helicase DOB1, UniProt P47047)
PAP2 (Poly(A) RNA polymerase protein 2, UniProt P53632)
AIR2 (Protein AIR2, UniProt Q12476)

EC: 2.7.7.19, 2.3.2.26, 3.6.4.13
Rhea reactions: RHEA:11332, RHEA:13065
PDB structures: 4u4c, 3nyb
Evidence: biological system reconstruction evidence based on paralogy evidence used in manual assertion (ECO:0005546)
References: PMID 18657638, PMID 25175027, PMID 32561742